CD86: pathway-derived functional interactions
Reactome functional interaction network. Organism: Homo sapiens.

CD86 acts on [activation] GAB2, ITK, PRKCQ, STK39, ZAP70.
CD86 acts on [catalysis] CDC42, RAC1.
CD86 acts on and is acted on by [activation, catalysis, same complex, same reaction, shared input] LCK.
CD86 acts on and is acted on by [activation, same reaction] B2M, CD247, CD3D, CD3E, CD3G, CD4, CD8A, CD8B, HLA-A, HLA-DRA, HLA-DRB1, TRAV3, TRB.
CD86 inhibits (-) [inhibition, same complex, shared input] CD28.
CD86 is acted on by [activation] IL1RAP, IL1RL1, IL33, IRAK1, IRAK4, MYD88, TRAF6.
CD86 is acted on by [catalysis, same complex, shared input] FYN, LYN, SRC, YES1.
CD86 is acted on by [expression control] EP300, NFKB1, SPI1.
CD86 is functionally linked, without direction, to [same complex, same reaction, shared input] CTLA4.
CD86 is functionally linked, without direction, to [same complex, shared input] GRAP2, GRB2, PIK3CD, PIK3CG, PIK3R1, PIK3R5, PIK3R6, PTPN11, VAV1.
CD86 is functionally linked, without direction, to [same reaction] CD80, STAT4, TBX21.